Stat4 (signal transducer and activator of transcription 4)
Mus musculus, TRRUST v2

Content: regulatory links found by sentence-based text mining and checked by hand

Activated targets (4):
- Ifng (interferon gamma): PMID 14734615, 15459017, 11801649, 24415943
- Ifngas1 (Ifng antisense RNA 1): PMID 22851706
- Nos2 (nitric oxide synthase 2, inducible): PMID 15459017
- Tbx21 (T-box 21): PMID 17575072

Targets, direction not stated (3):
- Irf4 (interferon regulatory factor 4): PMID 16272311
- Prdx3 (peroxiredoxin 3): PMID 14660657
- Il18r1 (interleukin 18 receptor 1): PMID 17380127
